BH0651 regulon
Bacillus clausii KSM-K16, RegPrecise 3

Biological process: Multidrug resistance; Multidrug efflux
Regulator family: GntR/Others
Regulator locus tag: ABC0260
Regulog: BH0651 - Bacillales
Regulator type: Transcription factor
Size: 5 genes in 2 operons
Method: comparative genomics reconstruction; positions are relative to the first gene's start codon

Regulated operons:
- BH0651-BH0652-BH0653. Site: TGTATATGATGGGCATATAGTATATATACATTATATGAA at -306 (score 7). Genes: BH0651 (ABC0260): Transcriptional regulator, GntR family; BH0652 (ABC0261): ABC-type multidrug transport system, ATPase component; BH0653 (ABC0262): ABC-type multidrug transport system, permease component.
- BH0652-BH0653. Sites: CGTTATTTTTGTATATATATGATATATACAATATGAACA at -195 (score 7.6); TGTATATATATGATATATACAATATGAACAAAATATACA at -186 (score 7). Genes: BH0652 (ABC3528): ABC-type multidrug transport system, ATPase component; BH0653 (ABC3527): ABC-type multidrug transport system, permease component.
